Pathway figure: Interactions between glioblastomas and nervesThe middle part of the illustration shows that tumor cells and neurons establish synapses, changing the neural network
Paper: Advances in neuroscientific mechanisms and therapies for glioblastoma. Ke Li, et al. iScience. 2025 Sep 19;28(9). PMC12414838, F1
Text mining of the figure suggests these Homo sapiens genes: BDNF, MTOR, NLGN3, NGF, ADAM10, LYN

Caption: Interactions between glioblastomas and nervesThe middle part of the illustration shows that tumor cells and neurons establish synapses, changing the neural network. Right half of the illustration: gliomas affect nerves by increasing excitatory neurotransmitters, GABAergic neurons, and chloride transporters; Left half of the illustration: Neuroactive secretion factors promote glioblastoma growth and angiogenesis, including the BDNF-mediated activation of the TrkB pathway, the NLGN3-mediated activation of the FAK/LYN pathway, and NGF action on integrin α9β1
